A lipid-related gene of Macaca mulatta (LIPID MAPS Proteome Database).

Together, these records describe Gpt2, glutamic pyruvate transaminase (alanine aminotransferase) 2 (Macaca mulatta).